MNXR142054: reaction in the MetaNetX namespace

Reaction: 2,5-diamino-6-ribosylamino-4(3H)pyrimidinone 5'-triphosphate (MNXM1102965) = Formamidopyrimidine nucleoside triphosphate (MNXM1103590) + formate (MNXM39)
Not balanced or not checked.
Compounds:
- 2,5-diamino-6-ribosylamino-4(3H)pyrimidinone 5'-triphosphate (MNXM1102965; chebi:929), C9H18N5O14P3, charge 0, SMILES NC1=NC(N[C@@H]2O[C@H](COP(=O)(O)OP(=O)(O)OP(=O)(O)O)[C@@H](O)[C@H]2O)=C(N)C(=O)N1
- Formamidopyrimidine nucleoside triphosphate (MNXM1103590; keggC:C05922), C10H18N5O15P3, charge 0, SMILES NC1=NC(N[C@@H]2O[C@H](COP(=O)(O)OP(=O)(O)OP(=O)(O)O)[C@@H](O)[C@H]2O)=C(NC=O)C(=O)N1
- formate (MNXM39; chebi:15740), CHO2, charge -1, SMILES [H]C(=O)[O-]
EC numbers: 6.-.-.-

The same reaction in each source database:
- ModelSEED rxn03420: Formate + Formamidopyrimidine nucleoside triphosphate = 2,5-Diaminopyrimidine nucleoside triphosphate
